Reactions of EC class 4.4.1 outside named pathways (BKMS-react)

- alliin lyase (EC 4.4.1.4): an S-alkyl-L-cysteine S-oxide = an alkyl sulfenate + 2-aminoacrylate
   note: natural substrates, generic
   ids: KEGG R03901; MetaCyc ALLIIN-LYASE-RXN; BRENDA BR3443
- D-cysteine desulfhydrase (EC 4.4.1.15): 3-chloro-D-alanine + H2O = pyruvate + chloride + NH3
   note: natural substrates
   ids: KEGG R01031; MetaCyc 3-CHLORO-D-ALANINE-DEHYDROCHLORINASE-RXN; SABIO-RK 1319; BRENDA BR3449
- cystathionine gamma-lyase (EC 4.4.1.1): L-cystathionine = L-cysteine + 2-aminobut-2-enoate
   note: a part of multi-step reaction (R01001, R08632+R08637)   subsequently R08637; natural substrates
   ids: KEGG R08632; MetaCyc RXN-14048; BRENDA BR51158
- homocysteine desulfhydrase (EC 4.4.1.2): L-homocysteine = hydrogen sulfide + 2-aminobut-2-enoate
   note: a part of multi-step reaction (R01283, R08633+R08637)   subsequently R08637; natural substrates
   ids: KEGG R08633; MetaCyc RXN-15148; BRENDA BR51160
- L-cysteate sulfo-lyase (EC 4.4.1.25): L-cysteate = hydrogensulfite + 2-aminoprop-2-enoate
   note: natural substrates
   ids: MetaCyc RXN-15583; BRENDA BR51161
- phycobiliprotein cysteine-84 phycobilin lyase (EC 4.4.1.29): [phycoerythrocyanin beta-subunit]-Cys84-phycocyanobilin = apo-[phycoerythrocyanin beta-subunit] + (2R,3E)-phycocyanobilin
   note: natural substrates
   ids: MetaCyc RXN-15993; BRENDA BR51318
- phycobiliprotein cysteine-84 phycobilin lyase (EC 4.4.1.29): [allophycocyanin alpha-subunit]-Cys84-phycocyanobilin = apo-[allophycocyanin alpha-subunit] + (2R,3E)-phycocyanobilin
   note: natural substrates
   ids: MetaCyc RXN-15996; BRENDA BR51319
- phycobiliprotein cysteine-84 phycobilin lyase (EC 4.4.1.29): [allophycocyanin beta-subunit]-Cys84-phycocyanobilin = apo-[allophycocyanin beta-subunit] + (2R,3E)-phycocyanobilin
   note: natural substrates
   ids: MetaCyc RXN-15995; BRENDA BR51320
- phycobiliprotein beta-cysteine-155 phycobilin lyase (EC 4.4.1.30): [C-phycocyanin beta-subunit]-Cys155-phycocyanobilin = apo-[C-phycocyanin beta-subunit] + (2R,3E)-phycocyanobilin
   note: natural substrates
   ids: MetaCyc RXN-15992; BRENDA BR51323
- phycobiliprotein beta-cysteine-155 phycobilin lyase (EC 4.4.1.30): [phycoerythrocyanin beta-subunit]-Cys155-phycocyanobilin = apo-[phycoerythrocyanin beta-subunit] + (2R,3E)-phycocyanobilin
   note: natural substrates
   ids: MetaCyc RXN-15994; BRENDA BR51324
- C-phycocyanin alpha-cysteine-84 phycocyanobilin lyase (EC 4.4.1.32): [C-phycocyanin alpha-subunit]-Cys84-phycocyanobilin = apo-[C-phycocyanin alpha-subunit] + (2R,3E)-phycocyanobilin
   note: natural substrates
   ids: MetaCyc RXN-15984; BRENDA BR51326
- L-cystine beta-lyase (EC 4.4.1.35): L-cystine = L-thiocysteine + 2-aminoprop-2-enoate
   note: natural substrates
   ids: MetaCyc RXN-15128; BRENDA BR51997
- hercynylcysteine S-oxide lyase (EC 4.4.1.36): S-(hercyn-2-yl)-L-cysteine S-oxide + reduced acceptor = ergothioneine + pyruvate + NH3 + acceptor
   note: natural substrates
   ids: MetaCyc RXN-14428; SABIO-RK 15547; BRENDA BR52224
- pyridinium-3,5-bisthiocarboxylic acid mononucleotide synthase (EC 4.4.1.37): [LarE]-L-cysteine + pyridin-1-ium-3,5-dicarboxylate mononucleotide + ATP = [LarE]-dehydroalanine + pyridin-1-ium-3-carboxylate-5-thiocarboxylate mononucleotide + AMP + diphosphate
   note: natural substrates, nucleotide
   ids: MetaCyc RXN-19046; BRENDA BR52426
- pyridinium-3,5-bisthiocarboxylic acid mononucleotide synthase (EC 4.4.1.37): [LarE]-L-cysteine + pyridin-1-ium-3-carboxylate-5-thiocarboxylate mononucleotide + ATP = [LarE]-dehydroalanine + pyridin-1-ium-3,5-bisthiocarboxylate mononucleotide + AMP + diphosphate
   note: natural substrates, nucleotide
   ids: MetaCyc RXN-19050; BRENDA BR52430
- SAM lyase (EC 4.4.1.B4): S-adenosyl-L-methionine = S-methyl-5'-thioadenosine + 2-aminobutan-4-olide
   note: natural substrates
   ids: KEGG R00180; MetaCyc ADENOSYLMETHIONINE-CYCLOTRANSFERASE-RXN; BRENDA BR47666,BR53328
- cystathionine gamma-lyase (EC 4.4.1.1); methionine gamma-lyase (EC 4.4.1.11): L-homoserine = 2-oxobutanoate + ammonium
   note: natural substrates
   ids: MetaCyc HOMOSERDEAM-RXN; BRENDA BS141657,BS391846
- cystathionine gamma-lyase (EC 4.4.1.1): L-cystathionine + H2O = L-cysteine + L-homoserine
   note: natural substrates
   ids: MetaCyc CYSTATHIONASE-RXN; BRENDA BS19007
- cysteine-S-conjugate beta-lyase (EC 4.4.1.13); dimethylpropiothetin dethiomethylase (EC 4.4.1.3): L-djenkolate + H2O = S-(sulfanylmethyl)-L-cysteine + pyruvate + ammonium
   note: natural substrates
   ids: MetaCyc RXN-18212; SABIO-RK 10385; BRENDA BS19128
- 2-hydroxypropyl-CoM lyase (EC 4.4.1.23): epoxypropane + HS-CoM = 2-hydroxypropyl-CoM
   note: natural substrates
   ids: MetaCyc RXN-17584; BRENDA BS260014
- methionine gamma-lyase (EC 4.4.1.11); cysteine-S-conjugate beta-lyase (EC 4.4.1.13); D-cysteine desulfhydrase (EC 4.4.1.15); dimethylpropiothetin dethiomethylase (EC 4.4.1.3): S-benzyl-D-cysteine + H2O = benzyl hydrosulfide + pyruvate + NH3
   note: natural substrates
   ids: MetaCyc RXN-19560; SABIO-RK 7177; BRENDA BS363509,BS382769
- methionine gamma-lyase (EC 4.4.1.11); cysteine-S-conjugate beta-lyase (EC 4.4.1.13); dimethylpropiothetin dethiomethylase (EC 4.4.1.3); alliin lyase (EC 4.4.1.4): S-ethyl-L-cysteine + H2O = ethanethiol + NH3 + 2-oxopropanoate
   note: natural substrates
   ids: MetaCyc RXN-19562; SABIO-RK 7176; BRENDA BS380292
- cysteine-S-conjugate beta-lyase (EC 4.4.1.13); L-cysteine desulfidase (EC 4.4.1.28): S-4-(4-methylpentan-2-one)-L-cysteine + H2O = 4-mercapto-4-methylpentan-2-one + NH3 + pyruvate
   note: natural substrates
   ids: MetaCyc RXN-19558; BRENDA BS389662
- cysteine-S-conjugate beta-lyase (EC 4.4.1.13): S-(1-hydroxyhexan-3-yl)-L-cysteine + H2O = 3-mercaptohexan-1-ol + NH3 + pyruvate
   note: natural substrates
   ids: MetaCyc RXN-19550; BRENDA BS417578
- phycobiliprotein cysteine-84 phycobilin lyase (EC 4.4.1.29): apo-[C-phycocyanin beta-subunit] + (2R,3E)-phycocyanobilin = [C-phycocyanin beta-subunit]-Cys82-phycocyanobilin
   note: natural substrates
   ids: MetaCyc RXN-15991; BRENDA BS431615
- phycobiliprotein cysteine-84 phycobilin lyase (EC 4.4.1.29): apo-[C-phycoerythrin beta-subunit] + (3E)-phycoerythrobilin = [C-phycoerythrin beta-subunit]-Cys84-phycoerythrobilin
   note: natural substrates
   ids: MetaCyc RXN-15998; BRENDA BS431617
- cystathionine gamma-lyase (EC 4.4.1.1); cysteine-S-conjugate beta-lyase (EC 4.4.1.13); selenocysteine lyase (EC 4.4.1.16): beta-chloro-L-Ala + H2O = pyruvate + Cl- + NH4+
   note: unclear reaction; natural substrates
   ids: KEGG R01032; SABIO-RK 1320; BRENDA BS1311
- selenocysteine lyase (EC 4.4.1.16): L-cysteine + acceptor = L-alanine + S-sulfanyl-acceptor
   note: natural substrates
   ids: SABIO-RK 12679; BRENDA BR48104
- 1-aminocyclopropane-1-carboxylate synthase (EC 4.4.1.14): L-alanine + pyridoxal 5'-phosphate = pyruvate + pyridoxamine 5'-phosphate
   note: natural substrates
   ids: SABIO-RK 10879; BRENDA BS190204
- 1-aminocyclopropane-1-carboxylate synthase (EC 4.4.1.14): S-methyl-L-methionine = alpha-ketobutyrate + ammonia + dimethylsulfide
   note: natural substrates
   ids: SABIO-RK 7299; BRENDA BS368528
- lactoylglutathione lyase (EC 4.4.1.5): glutathione-methylglyoxal hemithioacetal = (R)-S-lactoylglutathione
   note: natural substrates
   ids: SABIO-RK 10786; BRENDA BS368540
- cystathionine gamma-lyase (EC 4.4.1.1): L-Selenocystathionine + H2O <=> L-Selenocysteine + Ammonia + 2-Oxobutanoate
   note: natural substrates
   ids: KEGG R04930
-  (EC 4.4.1): S-Alkyl-thiohydroximate + H2O <=> Thiohydroximic acid + Pyruvate + Ammonia
   note: general reaction (see R08170, R08654, R08660 and R08667); natural substrates
   ids: KEGG R08686
- pyridinium-3,5-bisthiocarboxylic acid mononucleotide synthase (EC 4.4.1.37): 5-Carboxy-1-(5-O-phospho-beta-D-ribofuranosyl)pyridin-1-ium-3-carbonyl adenylate + [Protein]-L-cysteine <=> AMP + [Protein]-S-[5-carboxy-1-(5-O-phosphono-beta-D-ribofuranosyl)pyridin-1-ium-3-carbonyl]-L-cysteine
   note: natural substrates
   ids: 
- pyridinium-3,5-bisthiocarboxylic acid mononucleotide synthase (EC 4.4.1.37): [Protein]-S-[5-carboxy-1-(5-O-phosphono-beta-D-ribofuranosyl)pyridin-1-ium-3-carbonyl]-L-cysteine <=> [Protein]-dehydroalanine + Pyridinium-3-carboxy-5-thiocarboxylic acid mononucleotide
   note: natural substrates, nucleotide
   ids: 
- pyridinium-3,5-bisthiocarboxylic acid mononucleotide synthase (EC 4.4.1.37): [Protein]-L-cysteine + Pyridinium-3,5-biscarboxylic acid mononucleotide + ATP <=> [Protein]-dehydroalanine + Pyridinium-3-carboxy-5-thiocarboxylic acid mononucleotide + AMP + Diphosphate
   note: natural substrates, nucleotide
   ids: 
- pyridinium-3,5-bisthiocarboxylic acid mononucleotide synthase (EC 4.4.1.37): 1-(5-O-Phospho-beta-D-ribofuranosyl)-5-(sulfanylcarbonyl)pyridin-1-ium-3-carbonyl adenylate + [Protein]-L-cysteine <=> AMP + [Protein]-S-[1-(5-O-phosphono-beta-D-ribofuranosyl)-5-(sulfanylcarbonyl)pyridin-1-ium-3-carbonyl]-L-cysteine
   note: natural substrates
   ids: 
- pyridinium-3,5-bisthiocarboxylic acid mononucleotide synthase (EC 4.4.1.37): [Protein]-S-[1-(5-O-phosphono-beta-D-ribofuranosyl)-5-(sulfanylcarbonyl)pyridin-1-ium-3-carbonyl]-L-cysteine <=> [Protein]-dehydroalanine + Pyridinium-3,5-bisthiocarboxylate mononucleotide
   note: natural substrates, nucleotide
   ids: 
- pyridinium-3,5-bisthiocarboxylic acid mononucleotide synthase (EC 4.4.1.37): [Protein]-L-cysteine + Pyridinium-3-carboxy-5-thiocarboxylic acid mononucleotide + ATP <=> [Protein]-dehydroalanine + Pyridinium-3,5-biscarboxylic acid mononucleotide + AMP + Diphosphate
   note: natural substrates, nucleotide
   ids: 
-  (EC 4.4.1): dimethylsulfoniopropanoate + H2O = H+ + dimethyl sulfide + 3-hydroxypropanoate
   note: natural substrates
   ids: MetaCyc RXN-10937
- C-phycoerythrin alpha-cysteine-82 phycoerythrobilin lyase (EC 4.4.1.39): [C-phycoerythrin alpha-subunit]-Cys82-phycoerythrobilin = apo-[C-phycoerythrin alpha-subunit] + (3E)-phycoerythrobilin
   note: natural substrates
   ids: MetaCyc RXN-15997
- alliin lyase (EC 4.4.1.4): 2-hydroxyethiin = 2-(hydroxysulfanyl)ethanol + 2-aminoprop-2-enoate
   note: natural substrates
   ids: MetaCyc RXN-16174
-  (EC 4.4.1.M2): (Z)-1-(L-cysteinylglycin-S-yl)-N-hydroxy-omega-(methylsulfanyl)alkan-1-imine + H2O = (Z)-omega-(methylsulfanyl)alkyl-thiohydroximate + L-seryl-glycine
   note: hypothetical reaction involving a C-S lyase. Co-product was not defined.; natural substrates, generic
   ids: MetaCyc RXN-18177
- cysteine-S-conjugate beta-lyase (EC 4.4.1.13): felinine + H2O = 3-methyl-3-sulfanylbutan-1-ol + pyruvate + ammonium
   note: natural substrates
   ids: MetaCyc RXN-19547
- cysteine-S-conjugate beta-lyase (EC 4.4.1.13): S-(4-hydroxy-3-methylbutan-2-yl)-L-cysteine + H2O = 2-methyl-3-sulfanylbutan-1-ol + pyruvate + ammonium
   note: natural substrates
   ids: MetaCyc RXN-19552
- cysteine-S-conjugate beta-lyase (EC 4.4.1.13): S-(5-hydroxypentan-3-yl)-L-cysteine + H2O = 3-sulfanylpentan-1-ol + pyruvate + ammonium
   note: natural substrates
   ids: MetaCyc RXN-19554
- cysteine-S-conjugate beta-lyase (EC 4.4.1.13): S-(4-hydroxy-2-methylpentan-2-yl)-L-cysteine + H2O = 4-methyl-4-sulfanylpentan-2-ol + pyruvate + ammonium
   note: natural substrates
   ids: MetaCyc RXN-19556
- cysteine-S-conjugate beta-lyase (EC 4.4.1.13): S-fenclorimyl-L-cysteine + H2O = 6-chloro-2-phenyl-4-sulfanylpyrimidine + pyruvate + ammonium
   note: natural substrates
   ids: MetaCyc RXN-19583
- C-phycoerythrin beta-cysteine-48/59 phycoerythrobilin lyase (EC 4.4.1.40): [C-phycoerythrin beta-subunit]-Cys48/Cys59-phycoerythrobilin = apo-[C-phycoerythrin beta-subunit] + (3E)-phycoerythrobilin
   note: natural substrates
   ids: MetaCyc RXN-21268
-  (EC 4.4.1): [C-phycoerythrin beta-subunit]-Cys84-phycoerythrobilin = apo-[C-phycoerythrin beta-subunit] + (3Z)-phycoerythrobilin
   note: natural substrates
   ids: MetaCyc RXN-21358
- alliin lyase (EC 4.4.1.4): (+/-)-alliin = allicin + pyruvic acid + NH3
   note: natural substrates
   ids: BRENDA BS429075
- cystathionine gamma-lyase (EC 4.4.1.1): L-cystathione + H2O = L-cysteine + NH3 + 2-oxobutanoate
   note: natural substrates
   ids: BRENDA BS368478
- C-phycoerythrin alpha-cysteine-82 phycoerythrobilin lyase (EC 4.4.1.39): apo-[C-phycoerythrin alpha-subunit CpeA] + (3E)-phycoerythrobilin = [C-phycoerythrin alpha-subunit CpeA]-Cys82-phycoerythrobilin
   note: natural substrates
   ids: BRENDA BS458492
- alliin lyase (EC 4.4.1.4): 2-hydroxyethiin = (2-hydroxyethyl)sulfanol + pyruvate + NH4+
   note: natural substrates
   ids: BRENDA BS407012
- alliin lyase (EC 4.4.1.4): petiveriin = benzylsulfanol + pyruvate + NH4+
   note: natural substrates
   ids: BRENDA BS407286
- lactoylglutathione lyase (EC 4.4.1.5): trypanothione + 2 methylglyoxal = 5,5'-bi((R)-lactoyl)trypanothione
   note: natural substrates
   ids: BRENDA BS429415
- (2R)-sulfolactate sulfo-lyase (EC 4.4.1.24): 3-sulfolactate = pyruvate + bisulfite
   note: natural substrates
   ids: BRENDA BS378391
- 1-aminocyclopropane-1-carboxylate synthase (EC 4.4.1.14): (R,S)-S-adenosyl-L-methionine = vinylglycine + methylthioadenosine
   note: natural substrates
   ids: BRENDA BS368526
- alliin lyase (EC 4.4.1.4): S-allyl-L-cysteine sulfoxide + H2O = 2-propene-thioic acid + pyruvate + NH4+ + H+
   note: natural substrates
   ids: BRENDA BS19102
- alliin lyase (EC 4.4.1.4): (+)-(S)-allyl-L-cysteine sulfoxide = 2-propenyl 2-propenethiosulfinate + pyruvate + NH3
   note: natural substrates
   ids: BRENDA BS429074
- lactoylglutathione lyase (EC 4.4.1.5): trypanothione + methylglyoxal = S,S'-bis((R)-lactoyl)trypanothione
   note: natural substrates
   ids: BRENDA BS382771
- isoprene-epoxide-glutathione S-transferase (EC 4.4.1.34): cis-1,2-dichloroepoxyethane + glutathione = 1,2-dichloro-2-(glutathion-S-yl)-ethan-1-ol
   note: natural substrates
   ids: BRENDA BS436428
- isoprene-epoxide-glutathione S-transferase (EC 4.4.1.34): trans-1,2-dichloroepoxyethane + glutathione = 1,2-dichloro-2-(glutathion-S-yl)-ethan-1-ol
   note: natural substrates
   ids: BRENDA BS436571
- isoprene-epoxide-glutathione S-transferase (EC 4.4.1.34): epoxypropane + glutathione = 2-(glutathion-S-yl)-propan-1-ol
   note: natural substrates
   ids: BRENDA BS436467
- 1-aminocyclopropane-1-carboxylate synthase (EC 4.4.1.14): S-methyl-L-methionine + pyridoxal 5'-phosphate = 4-dimethylsulfonium-2-oxobutyrate + pyridoxamine 5'-phosphate
   note: natural substrates
   ids: BRENDA BS368529
- phosphosulfolactate synthase (EC 4.4.1.19): phosphoenolpyruvate + sulfite = 2-O-phospho-3-sulfolactate
   note: natural substrates
   ids: BRENDA BS444389
- phycobiliprotein cysteine-84 phycobilin lyase (EC 4.4.1.29): [C-phycoerythrin alpha-subunit]-Cys84-phycoerythrobilin = apo-[C-phycoerythrin alpha-subunit] + (2R,3E)-phycoerythrobilin
   note: natural substrates
   ids: BRENDA BR51321
- phycobiliprotein cysteine-84 phycobilin lyase (EC 4.4.1.29): [C-phycoerythrin beta-subunit]-Cys84-phycoerythrobilin = apo-[C-phycoerythrin beta-subunit] + (2R,3E)-phycoerythrobilin
   note: natural substrates
   ids: BRENDA BR51322
- R-phycocyanin alpha-cysteine-84 phycourobilin lyase/isomerase (EC 4.4.1.33): apo-[R-phycocyanin alpha-subunit] + (3E)-phycoerythrobilin = [R-phycocyanin alpha-subunit]-Cys84-phycourobilin
   note: natural substrates
   ids: BRENDA BS430893
- R-phycocyanin alpha-cysteine-84 phycourobilin lyase/isomerase (EC 4.4.1.33): [R-phycocyanin alpha-subunit]-Cys84-phycourobilin = apo-[R-phycocyanin alpha-subunit] + (2R,3E)-phycoerythrobilin
   note: natural substrates
   ids: BRENDA BR51327
- alliin lyase (EC 4.4.1.4): (S)-(2-pyrrolyl)cysteine = 2-pyrrolesulfenic acid + 2-aminoacrylate
   note: natural substrates
   ids: BRENDA BS415507
- alliin lyase (EC 4.4.1.4): S-(methylthiomethyl)cysteine 4-oxide = (methylthio)methane-sulfenic acid + 2-aminoacrylate
   note: natural substrates
   ids: BRENDA BS415742
- alliin lyase (EC 4.4.1.4): (R)-S-(2-pyridyl)cysteine N-oxide = 2-sulfanylpyridine N-oxide + 2-aminoacrylate
   note: natural substrates
   ids: BRENDA BS415506
- C-phycoerythrin alpha-cysteine-82 phycoerythrobilin lyase (EC 4.4.1.39): a [C-phycoerythrin alpha-subunit]-Cys82-phycoerythrobilin = apo-[C-phycocyanin alpha-subunit] + (3E)-phycoerythrobilin
   note: natural substrates, generic
   ids: BRENDA BR53306
- C-phycoerythrin beta-cysteine-48/59 phycoerythrobilin lyase (EC 4.4.1.40): a [C-phycoerythrin beta-subunit]-Cys48/59-phycoerythrobilin = apo-[C-phycocyanin beta-subunit] + (3E)-phycoerythrobilin
   note: natural substrates, generic
   ids: BRENDA BR53307
- alliin lyase (EC 4.4.1.4): butiin = butane-1-sulfenic acid + pyruvate + NH3
   note: natural substrates
   ids: BRENDA BS372595
- phycobiliprotein cysteine-84 phycobilin lyase (EC 4.4.1.29): [C-phycocyanin beta-subunit]-Cys84-phycocyanobilin = apo-[C-phycocyanin beta-subunit] + (2R,3E)-phycocyanobilin
   note: natural substrates
   ids: BRENDA BR51317
- phycoerythrocyanin alpha-cysteine-84 phycoviolobilin lyase/isomerase (EC 4.4.1.31): [phycoerythrocyanin alpha-subunit]-Cys84-phycoviolobilin = apo-[phycoerythrocyanin alpha-subunit] + (2R,3E)-phycocyanobilin
   note: natural substrates
   ids: BRENDA BR51325
- phycobiliprotein cysteine-84 phycobilin lyase (EC 4.4.1.29): apo allophycocyanin alpha-subunit + (2R,3E)-phycocyanobilin = [allophycocyanin alpha-subunit]-Cys81-phycocyanobilin
   note: natural substrates
   ids: BRENDA BS430884
- phycobiliprotein cysteine-84 phycobilin lyase (EC 4.4.1.29): apo allophycocyanin beta-subunit + (2R,3E)-phycocyanobilin = [allophycocyanin beta-subunit]-Cys81-phycocyanobilin
   note: natural substrates
   ids: BRENDA BS430885
- phycobiliprotein cysteine-84 phycobilin lyase (EC 4.4.1.29): apo C-phycocyanin beta-subunit + (2R,3E)-phycocyanobilin = [C-phycocyanin beta-subunit]-Cys82-phycocyanobilin
   note: natural substrates
   ids: BRENDA BS430886